# N-acetyl-D-glucosamine kinase (gene NAGK, UniProt Q9UJ70, HMDBP01028, locus 2p13.3); also called GlcNAc kinase, N-acetylglucosamine kinase

Organism: Homo sapiens
Type: enzyme
EC: 2.7.1.59, 2.7.1.-, 2.7.1.60
General function: Carbohydrate transport and metabolism
Specific function: Converts endogenous N-acetylglucosamine (GlcNAc), a major component of complex carbohydrates, from lysosomal degradation or nutritional sources into GlcNAc 6-phosphate. Involved in the N-glycolylneuraminic acid (Neu5Gc) degradation pathway: although human is not able to catalyze formation of Neu5Gc due to the inactive CMAHP enzyme, Neu5Gc is present in food and must be degraded. Also has ManNAc kinase activity.
Domains: BcrAD_BadFG (PF01869)

## Reactions
reaction R01201 (experimental data)

## Pathways
2-Hydroxyglutric Aciduria (D And L Form) (SMP00136); 4-Hydroxybutyric Aciduria/Succinic Semialdehyde Dehydrogenase Deficiency (SMP00243); Amino sugar and nucleotide sugar metabolism (map00520); Amino Sugar Metabolism (SMP00045); G(M2)-Gangliosidosis: Variant B, Tay-sachs disease (SMP00534); Glutamate Metabolism (SMP00072); Homocarnosinosis (SMP00385); Hyperinsulinism-Hyperammonemia Syndrome (SMP00339); N-acetylneuraminate degradation; Salla Disease/Infantile Sialic Acid Storage Disease (SMP00240); Sialuria or French Type Sialuria (SMP00216); Succinic semialdehyde dehydrogenase deficiency (SMP00567); Tay-Sachs Disease (SMP00390)

## Associated metabolites
N-Acetyl-D-glucosamine (PMID 17010375, 15489439, 16674097, 16857666, 17229727); N-Acetyl-D-Glucosamine 6-Phosphate; Chitin; Adenosine triphosphate; ADP

## Gene Ontology
Biological process: N-acetylmannosamine metabolic process; N-acetylglucosamine metabolic process; N-acetylneuraminate catabolic process
Molecular function: N-acylmannosamine kinase activity; N-acetylglucosamine kinase activity; ATP binding

## References
PMID 14702039, PMID 15815621, PMID 15489334, PMID 18669648, PMID 19690332, PMID 12665801, PMID 12112843, PMID 10824116, PMID 17010375